Organism: Homo sapiens
Assembly: Heterotrimer

Components:
1. IFNL4 (Interferon lambda-4, UniProt K9M1U5), 1 copy
2. IL10RB (Interleukin-10 receptor subunit beta, UniProt Q08334), 1 copy
3. IFNLR1 (Interferon lambda receptor 1, UniProt Q8IU57), 1 copy

Evidence: biological system reconstruction evidence based on inference from background scientific knowledge used in manual assertion (ECO:0005547)
References: PMID 30936491

Complex: Interferon lambda receptor-ligand complex, IFNL4 variant
Complex Portal accession: CPX-6014
Also called: Type III IFN receptor-ligand complex; Interferon lambda receptor-ligand complex; IFNLR complex; Type III interferon receptor-ligand complex

Receptor-ligand complex whose formation is triggered in response to viral infection to engage downstream signalling pathways that activate anti-viral responses. Following complex assembly, TYK2 (P29597) and/or members of the JAK family of tyrosine-protein kinases are activated by reciprocal transphosphorylation. Subsequently, they phosphorylate several tyrosine residues in the membrane-distal, intracellular domains of IFNLR1 and IL10RB, which, in turn, recruit further effector proteins that propagate downstream signalling.

Properties: There are three different types of IFNs (I–III). Type III IFNs (lambda) comprise IFNL1-4. IFNLR1 and IL10RB are present as monomers at the plasma membrane of unstimulated cells. Upon stimulus induction (e.g. viral infection), type III IFNs bind IFNLR1 and IL10RB triggering the formation of an active signalling complex.

Gene Ontology: cellular response to virus (GO:0098586); type III interferon receptor activity (GO:0034348); protein tyrosine kinase activity (GO:0004713); type III interferon signaling pathway (GO:0038196)